# KRTAP10-11
Organism: Homo sapiens
Identifier: P60412
Protein name: Keratin-associated protein 10-11

Regulation collected from pathway and interaction resources:
- FOXP3 (Forkhead box protein P3) regulates transcription of KRTAP10-11 [HTRIdb; PMID 20554955]
- Binding partners, no direction known: CATSPER1 [HuRI, IntAct; PMID 25416956, 32296183]; CREB5 [HuRI, IntAct; PMID 25416956, 32296183]; HOXA1 [HuRI, IntAct; PMID 25416956, 32296183]; KRTAP5-9 [HuRI, IntAct; PMID 25416956, 32296183]; KRTAP9-2 [HuRI, IntAct; PMID 25416956, 32296183]; OTX1 [HuRI, IntAct; PMID 25416956, 32296183]

Intercellular roles and location: intracellular